An enzyme

[Reaction]
L-arabinose + NAD+ = L-arabinono-1,4-lactone + NADH + H+

[Reactions in KEGG]
L-Arabinose + NAD+ <=> L-Arabinono-1,4-lactone + NADH + H+ (R01757)

[Substrates]
L-arabinose; NAD+

[Products]
L-arabinono-1,4-lactone; NADH; H+

[Pathways]
Ascorbate and aldarate metabolism (map00053)
Metabolic pathways (map01100)

Name of this enzyme: L-arabinose 1-dehydrogenase
EC 1.1.1.46
Class: Oxidoreductases > Acting on the CH-OH group of donors > With NAD+ or NADP+ as acceptor
Systematic name: L-arabinose:NAD+ 1-oxidoreductase

[History]
EC 1.1.1.46 created 1961

[References]
WEIMBERG R and DOUDOROFF M. The oxidation of L-arabinose by Pseudomonas saccharophila. J Biol Chem 217:607-24 (1955) PMID:13271422
